Organism: Streptomyces griseus subsp. griseus (strain JCM 4626 / CBS 651.72 / NBRC 13350 / KCC S-0626 / ISP 5235)

Sub-pathway: CoA from (R)-pantothenate
Step 1 of 5: Type III pantothenate kinase, gene coaX (SGR_4111), UniProt B1VSI6, EC 2.7.1.33
  (R)-pantothenate + ATP = (R)-4'-phosphopantothenate + ADP + H(+) [RHEA:16373]
  Cofactors: NH4(+), K(+)
  Location: Cytoplasm
  Evidence for the pathway: by sequence model
Step 4 of 5: Phosphopantetheine adenylyltransferase, gene coaD (SGR_1912), UniProt B1VYY6, EC 2.7.7.3
  (R)-4'-phosphopantetheine + ATP + H(+) = 3'-dephospho-CoA + diphosphate [RHEA:19801]
  Cofactors: Mg(2+)
  Location: Cytoplasm
  Function: Reversibly transfers an adenylyl group from ATP to 4'-phosphopantetheine, yielding dephospho-CoA (dPCoA) and pyrophosphate.
  Evidence for the pathway: by sequence model

Pathway: coenzyme A biosynthesis (cofactor biosynthesis) in Streptomyces griseus subsp. griseus (strain JCM 4626 / CBS 651.72 / NBRC 13350 / KCC S-0626 / ISP 5235).
